Reaction: Glyceraldehyde 3-phosphate + Propanal <-> 2-Methyl-2-deoxypentose 5-phosphate (SABIO-RK)

Lactobacillus plantarum: deoxyribose-phosphate aldolase (EC 4.1.2.4). Source: THE MECHANISM OF ACTION OF ALDOLASES. VII. FORMATION OF A 2-METHYL-2-DEOXYPENTOSE CATALYZED BY DEOXYRIBOSE 5-PHOSPHATE ALDOLASE (PMID 14285486).
  - Glyceraldehyde 3-phosphate + Propanal => 2-Methyl-2-deoxypentose 5-phosphate; rate law Michaelis-Menten; pH 6.3, 37 °C; concentration(Propanal) 0.03 M, Km(Glyceraldehyde 3-phosphate) 0.00475 M, concentration(Glyceraldehyde 3-phosphate) 0.003 to 0.019 M, concentration(unknown compound) 0.00869 mg/ml
  - Glyceraldehyde 3-phosphate + Propanal => 2-Methyl-2-deoxypentose 5-phosphate; rate law Michaelis-Menten; pH 6.3, 37 °C; concentration(Propanal) 0.0001 to 0.028 M, concentration(Glyceraldehyde 3-phosphate) 0.02 M, Km(Propanal) 0.019 M, concentration(unknown compound) 0.00952 mg/ml